Organism: Aeromonas hydrophila subsp. hydrophila (strain ATCC 7966 / DSM 30187 / BCRC 13018 / CCUG 14551 / JCM 1027 / KCTC 2358 / NCIMB 9240 / NCTC 8049)

Sub-pathway: 5-aminolevulinate from L-glutamyl-tRNA(Glu)
Step 1 of 2: Glutamyl-tRNA reductase, gene hemA (AHA_3150), UniProt A0KMZ9, EC 1.2.1.70
  (S)-4-amino-5-oxopentanoate + tRNA(Glu) + NADP(+) = L-glutamyl-tRNA(Glu) + NADPH + H(+) [RHEA:12344]
  Function: Catalyzes the NADPH-dependent reduction of glutamyl-tRNA(Glu) to glutamate 1-semialdehyde (GSA).
  Evidence for the pathway: by sequence model
Step 2 of 2: Glutamate-1-semialdehyde 2,1-aminomutase, gene hemL (AHA_3520), UniProt A0KNY9, EC 5.4.3.8
  (S)-4-amino-5-oxopentanoate = 5-aminolevulinate [RHEA:14265]
  Cofactors: pyridoxal 5'-phosphate
  Location: Cytoplasm
  Evidence for the pathway: by sequence model

Sub-pathway: protoporphyrinogen-IX from coproporphyrinogen-III (O2 route)
Step 1 of 1: Oxygen-dependent coproporphyrinogen-III oxidase, gene hemF (AHA_0265), UniProt A0KEX7, EC 1.3.3.3
  coproporphyrinogen III + O2 + 2 H(+) = protoporphyrinogen IX + 2 CO2 + 2 H2O [RHEA:18257]
  Cofactors: a divalent metal cation
  Location: Cytoplasm
  Evidence for the pathway: by sequence model

Pathway: protoporphyrin-IX biosynthesis (porphyrin-containing compound metabolism) in Aeromonas hydrophila subsp. hydrophila (strain ATCC 7966 / DSM 30187 / BCRC 13018 / CCUG 14551 / JCM 1027 / KCTC 2358 / NCIMB 9240 / NCTC 8049).
